# Stylopine + S-Adenosyl-L-methionine <=> (S)-cis-N-Methylstylopine + S-Adenosyl-L-homocysteine
KEGG reaction R04691

Equation:
Stylopine + S-Adenosyl-L-methionine <=> (S)-cis-N-Methylstylopine + S-Adenosyl-L-homocysteine

Compounds:
S-Adenosyl-L-methionine (C00019, C15H22N6O5S)
S-Adenosyl-L-homocysteine (C00021, C14H20N6O5S)
Stylopine (C05175, C19H17NO4)
(S)-cis-N-Methylstylopine (C06163, C20H20NO4)

Substrate-product pairs:
S-Adenosyl-L-methionine / S-Adenosyl-L-homocysteine (RC00003)
Stylopine / (S)-cis-N-Methylstylopine (RC01197)

Pathways:
Isoquinoline alkaloid biosynthesis (map00950)
Metabolic pathways (map01100)
Biosynthesis of secondary metabolites (map01110)

Modules:
Sanguinarine biosynthesis, (S)-reticuline => sanguinarine (M00945)

Enzymes:
(S)-tetrahydroprotoberberine N-methyltransferase (EC 2.1.1.122)

Orthologs:
(S)-tetrahydroprotoberberine N-methyltransferase (K13396)

Cross-references:
RHEA: 75978
